Causal activity model. Organism: Saccharomyces cerevisiae S288C.

1. activity of PHO8 [mutant phenotype: PMID 25468960]
   is causally upstream of or within step 2 (nucleotide catabolic process) [mutant phenotype: PMID 25468960]

2. nucleotide catabolic process
   happens during: cellular response to nitrogen starvation [PMID 25468960]

Gene products: PHO8

Model: enabled by PHO8 Scer